A drug group

Class:
* Gastrointestinal agent
* DG01489  5-HT3-receptor antagonist
* DG01762  Antiemetic
* Metabolizing enzyme substrate
* DG01644  CYP2D6 substrate
* DG01633  CYP3A/CYP3A4 substrate

This drug group is Dolasetron.
KEGG drug group DG00063

Members:
* D07867  Dolasetron (INN)
* D00725  Dolasetron mesylate (USP)

Comment:
* ATC code: A04AA04
